Regulator: NFAT5
Type: protein
Organism: Homo sapiens
Identifier: O94916
Protein name: Nuclear factor of activated T-cells 5

Targets:
1. NFAT5 increases the expression of LCN2 by transcriptional regulation. PMID 22266867
2. NFAT5 increases the expression of S100A4 by transcriptional regulation. PMID 22266867